DNA single-strand break and double-strand break repair pathways
Prospects for combining immune checkpoint blockade with PARP inhibition. Anping Li, et al. J Hematol Oncol. 2019;12:98. PMC6744711, Fig. 1

DNA single-strand break and double-strand break repair pathways. a PARP catalytic cycle and PARP inhibitor. PARP is a core DNA damage sensor in DDR, which binds to damaged DNA lesions, catalyzes the generation of negatively charged poly (ADP-ribose) chains, remodels the structures of damaged chromatin, and recruits DNA repair-related protein complex. Then, PARP is dissociated from DNA damage site by auto-PARylation. PARPi could interfere with the interaction between PARP and its cofactor (β-NAD), inhibit PARylation activity, and trap PARP on damaged DNA chain. b Double-strand break repair pathways. In normal cells, when both HR and NHEJ pathways are available in G2/M stage, HR pathway is preferentially adopted to repair DSB. HR is an effective repair approach with high fidelity which uses the sister copy of damaged sites as the template. However, for some cancer cells with HR deficiency such as BRCA1/2 mutations, NHEJ pathway is utilized for DSB repair. NHEJ is an error-prone repair pathway with low-fidelity which could induce unsustainable DNA damages (e.g., chromosomal rearrangements and mutations) and eventual cell death. β-NAD, β-nicotinamide adenine dinucleotide; DDR, DNA damage response; NHEJ, nonhomologous end joining; HR, homologous recombination; SSB, single-strand break; DSB, double-strand break
